A biochemical reaction

Equation
Prostaglandin F2alpha + NADP+ <=> Prostaglandin D2 + NADPH + H+

Compounds
NADPH (C00005, C21H30N7O17P3)
NADP+ (C00006, C21H29N7O17P3)
H+ (C00080, H)
Prostaglandin F2alpha (C00639, C20H34O5)
Prostaglandin D2 (C00696, C20H32O5)

Substrate-product pairs
NADPH / NADP+ (RC00001)
Prostaglandin F2alpha / Prostaglandin D2 (RC00154)

This reaction is (5Z,13E)-(15S)-9alpha,11alpha,15-trihydroxyprosta-5,13-dienoate:NADP+ 11-oxidoreductase.
KEGG reaction R02684

Enzymes
prostaglandin-F synthase (EC 1.1.1.188)

Cross-references
RHEA: 10143
